Compound: alpha-D-Ribose 1-methylphosphonate 5-triphosphate
KEGG compound C20422

Properties:
- Formula: C6H16O16P4
- Exact mass: 467.9389
- Mol weight: 468.08

Reactions:
- ATP + Methylphosphonate <=> alpha-D-Ribose 1-methylphosphonate 5-triphosphate + Adenine (R10185, EC 2.7.8.37)
- alpha-D-Ribose 1-methylphosphonate 5-triphosphate + H2O <=> alpha-D-Ribose 1-methylphosphonate 5-phosphate + Diphosphate (R10186, EC 3.6.1.63)

Pathways:
- Phosphonate and phosphinate metabolism (map00440)
- Metabolic pathways (map01100)

Cross-references:
- PubChem: 163312159
